LYS21 (SGD:S000002289)
GO-CAM causal activity model. Organism: Saccharomyces cerevisiae S288C.

Annotated activities:
- LYS21 has homocitrate synthase activity [PMID 10103047]
- LYS21 acts in L-lysine biosynthetic process [PMID 18524920]
- LYS21 has zinc ion binding [PMID 30358795]
Other statements:
- LYS21 (located in nucleus) [PMID 9099739]